MNXR133414: peroxidase

Reaction: L-dopa (MNXM279) + H2O2 (MNXM732620) = Acceptor (MNXM8975) + 2 H2O (WATER)
Not balanced or not checked.
Compounds:
- L-dopa (MNXM279; chebi:57504), C9H11NO4, charge 0, SMILES [NH3+][C@@H](CC1=CC=C(O)C(O)=C1)C(=O)[O-]
- H2O2 (MNXM732620; chebi:16240), H2O2, charge 0, SMILES [H]OO[H]
- Acceptor (MNXM8975; keggC:C00028)
- H2O (WATER; mnx:WATER), H2O, charge 0, SMILES [H]O[H]
EC numbers: 1.11.1.7 (peroxidase)

The same reaction in each source database:
- SABIO-RK 7661: H2O2 + L-Dopa = 2 H2O + Oxidized donor
